COL2A1: pathway-derived functional interactions
Reactome functional interaction network. Organism: Homo sapiens.

- COL2A1 acts on [catalysis, same complex] FYN.
- COL2A1 is acted on by [activation, catalysis] PCOLCE.
- COL2A1 is acted on by [activation] PCOLCE2.
- COL2A1 is acted on by [catalysis, same complex, shared input] PTK2, PTK2B.
- COL2A1 is acted on by [catalysis] ADAMTS14, ADAMTS2, ADAMTS3, BMP1, CRTAP, P3H1, PPIB, TLL1.
- COL2A1 is acted on by [expression control] EGR1, SP1, SP3.
- COL2A1 is functionally linked, without direction, to [same complex, shared input] ACTB, ACTBL2, ACTG1, ACTN1, ACTN2, ACTN4, CAV1, COL11A1, COL11A2, DMBT1, FLNA, FLNB, ITGA1, ITGA10, ITGA11, ITGA2, ITGA2B, ITGA3, ITGA4, ITGA5, ITGA6, ITGA7, ITGA8, ITGA9, ITGAD, ITGAE, ITGAL, ITGAM, ITGAV, ITGAX, ITGB1, ITGB2, ITGB4, ITGB5, ITGB6, ITGB7, ITGB8, ITGBL1, SERPINH1, VCL.
- COL2A1 is functionally linked, without direction, to [same complex] FN1, LAMA1, LAMA2, LAMA3, LAMA4, LAMA5, LAMB1, LAMB2, LAMB3, LAMB4, LAMC1, LAMC2, LAMC3, NTN4.
- COL2A1 is functionally linked, without direction, to [shared input] LIMS1, PARVA, PARVB.